MNXR192052: ITP:D-glucose 6-phosphotransferase

Reaction: ITP (MNXM1103428) + alpha-D-glucose (MNXM1105027) = IDP (MNXM1104559) + alpha-D-glucose 6-phosphate (MNXM1105855) + H(+) (MNXM1)
Mass and charge balanced.
Compounds:
- ITP (MNXM1103428; chebi:61402), C10H11N4O14P3, charge -4, SMILES O=C1NC=NC2=C1N=CN2[C@@H]1O[C@H](COP(=O)([O-])OP(=O)([O-])OP(=O)([O-])[O-])[C@@H](O)[C@H]1O
- alpha-D-glucose (MNXM1105027; chebi:17925), C6H12O6, charge 0, SMILES OC[C@H]1O[C@H](O)[C@H](O)[C@@H](O)[C@@H]1O
- IDP (MNXM1104559; chebi:58280), C10H11N4O11P2, charge -3, SMILES O=C1NC=NC2=C1N=CN2[C@@H]1O[C@H](COP(=O)([O-])OP(=O)([O-])[O-])[C@@H](O)[C@H]1O
- alpha-D-glucose 6-phosphate (MNXM1105855; chebi:58225), C6H11O9P, charge -2, SMILES O=P([O-])([O-])OC[C@H]1O[C@H](O)[C@H](O)[C@@H](O)[C@@H]1O
- H(+) (MNXM1; mnx:PROTON), H, charge 1, SMILES [H+]
EC numbers: 2.7.1.1 (hexokinase)

The same reaction in each source database:
- ModelSEED rxn15058 (ITP:D-glucose 6-phosphotransferase; R00725): ITP + alpha-D-Glucose = H+ + IDP + alpha-D-Glucose 6-phosphate
